Map4k1: innate immunity interactions
Curated in InnateDB. Organism: Mus musculus.

Map4k1 physically associates with Dapp1 (physical association). anti bait coimmunoprecipitation, B cell, B-lymphoblastoid cell line, PMID 14563325